A glycan

[Properties]
- Mass: 1436.3
- Composition: (Gal)2 (Glc)1 (GlcNAc)1 (LFuc)1 (Neu5Ac)2

[Classification]
- Glycan epitopes [br08111.html]

The glycan described above: (Gal)2 (Glc)1 (GlcNAc)1 (LFuc)1 (Neu5Ac)2
KEGG glycan G01858

[Cross-references]
- CCSD
- :
- 18440
- 30515
- 33336
- GlyTouCan:
- G27403GX
- JCGGDB:
- JCGG-STR009021
